RNU6-9 (Homo sapiens): relations recorded in Comparative Toxicogenomics Database

RNU6-9 is affected by doxorubicin [PMID 29803840].